EC 2.7.11.22: cyclin-dependent kinase (BRENDA) (part 21 of 23)

Names used (continued):
- Cdk5; Mus musculus, Xenopus laevis, Rattus norvegicus, Drosophila melanogaster, Homo sapiens, Sus scrofa, Saccharomyces cerevisiae, Canis lupus familiaris, Caenorhabditis elegans, Doryteuthis pealeii, Danio rerio, Chlorocebus aethiops, Gallus gallus, Bos taurus, Bombyx mori [Ohshima 1995, Gervasi 1995, Takahashi 2003, Darios 2005, Shelton 2004, Kesavapany 2004, Li 2003b, Habran 2005, Lu 2005, Wei 2005, Zhen 2004, Hahn 2005, Hisanaga 2003, Gompel 2004, Fu 2004, Li 2006, Yang 2006, Strock 2006, Sengupta 2006, Avraham 2007, Kino 2007, Kanungo 2007, Pareek 2006, Cheung 2007, Chen 2008a]
- Cdk5; further papers [Meuer 2007, Sen 2008, Taniguchi 2007, Saito 2007, Anne 2007, Paoletti 2008, Amin 2008, Cheung 2008, Hsiao 2008, BRENDA reference 695204, Kanungo 2009, Lin 2009, Leitch 2009, Ali 2009, Uchiyama 2010, Tan 2010, Malmstroem 2012, Ngompaza-Diarra 2012, Hisanaga 2010, Wang 2012, Chen 2013, Li 2016]
- Cdk5 (isoform); Homo sapiens [Vymetalova 2016]
- CDK5 homolog; Drosophila melanogaster [Hellmich 1994]
- Cdk5-p35; Rattus norvegicus [Zhu 2005]
- CDK5/p25; Mus musculus [Shelton 2004]
- cdk5/p25 kinase; Homo sapiens [Liu 2008]
- cdk6; eukaryota, Homo sapiens, Rattus norvegicus [MacKintosh 1994, Lu 2005, Van Dross 2005, Rideout 2003, Lim 2005, Yamasaki 2007, Leitch 2009, Ali 2009, Cuomo 2011]
- cdk7; eukaryota, Chlorocebus aethiops, Saccharomyces cerevisiae, Homo sapiens, Mus musculus, Bombyx mori [Hunter 1995, Habran 2005, Enders 2006, Larochelle 2007, Lewis 2008, Chen 2009, Leitch 2009, Ali 2009, Leitch 2012, Ngompaza-Diarra 2012, Wang 2012, Li 2016, Naseh 2016, Mbonye 2018]
- cdk7 (subunit of the transcription/DNA repair factor TFIIH); Homo sapiens [Tirode 1999]
- CDK8; Homo sapiens, Bombyx mori [Leitch 2009, Rovnak 2012, Li 2016]
- CDK9; Homo sapiens, Chlorocebus aethiops, Bombyx mori [Liu 2000, Habran 2005, Sabo 2008, Chen 2009, Leitch 2009, Ali 2009, Bonvini 2009, Mohapatra 2009, Leitch 2012, Ngompaza-Diarra 2012, Wang 2012, Li 2016]
- CDK9 (CDK9 is a cdc2-like Ser/Thr kinase whose complexes with T- and K-type cyclins constitute the basal transcription factor P-TEFb); Homo sapiens [Wang 2008a]
- CDK9 (isoform); Homo sapiens [Albert 2014]
- CDKA; Ostreococcus tauri, Nicotiana tabacum, Arabidopsis thaliana, Physcomitrium patens [Corellou 2005, Harashima 2007, Wang 2008b, Ishikawa 2011]
- CDKA,1; Arabidopsis thaliana [Vanstraelen 2004]
- CDKA1; Helianthus tuberosus [Freeman 2003]
- CDKA2; Phaeodactylum tricornutum [Huysman 2015]
- CDKA;1; Arabidopsis thaliana [Gaamouche 2010, Harashima 2016]
- CDKB; Ostreococcus tauri, Nicotiana tabacum [Corellou 2005, Harashima 2007]
- CDKB1; Helianthus tuberosus [Freeman 2003]
- CDKB1,1; Arabidopsis thaliana [Boudolf 2004]
- CDKC1 (CDK9-like protein); Arabidopsis thaliana [Cui 2007]
- CDKC2 (CDK9-like protein); Arabidopsis thaliana [Cui 2007]
- CDKC2 (combines the functions of both CRK7 and CDK9, and can also couple splicing with transcription); Arabidopsis thaliana [Kitsios 2008]
- CDKL5; Mus musculus [Oi 2017]
- cell division control protein 2; Schizosaccharomyces pombe, Histoplasma capsulatum, Aspergillus nidulans [Wood 2002, MacCoss 2002, Machida 2000, MacNeill 1993, Gould 1989, Brizuela 1987, Hindley 1984, Di Lallo 1994, Osmani 1994]
- cell division control protein 2 cognate; Drosophila melanogaster [Biggs 1992, Lehner 1990]
- cell division control protein 2 homolog; Homo sapiens, Mus musculus, Gallus gallus, Zea mays, Dictyostelium discoideum, Caenorhabditis elegans, Rattus norvegicus, Bos taurus, Crithidia fasciculata, Plasmodium falciparum, Rana dybowskii [Ohta 1998, Draetta 1988, Lee 1987, Th'ng 1990, Spurr 1990, Cisek 1989, Krek 1991, Krek 1989, Colasanti 1991, Michaelis 1992, Boxem 1999, Riabowol 1989, Yang 1994, Brown 1992, Ross-Macdonald 1994, Bandyopadhyay 2000]
- cell division control protein 2 homolog 1; Xenopus laevis, Trypanosoma brucei brucei [Fesquet 1993, Pickham 1992, Mottram 1995]
- cell division control protein 2 homolog 2; Xenopus laevis, Trypanosoma brucei brucei, Medicago sativa [Fesquet 1993, Pickham 1992, Mottram 1995, Hirt 1993]
- cell division control protein 2 homolog 3; Trypanosoma brucei brucei [Mottram 1995]
- cell division control protein 2 homolog A; Arabidopsis thaliana, Antirrhinum majus [Inze 1992, Imajuku 1992, Hirayama 1991, Ferreira 1991, Fobert 1996, Salanoubat 2000]
- cell division control protein 2 homolog B; Arabidopsis thaliana [Imajuku 1992, Hirayama 1991, Salanoubat 2000]
- cell division control protein 2 homolog C; Antirrhinum majus [Fobert 1996]
- cell division control protein 2 homolog D; Antirrhinum majus [Fobert 1996]
- cell division control protein 28; Saccharomyces cerevisiae, Candida albicans [Baur 1995, Lorincz 1984, Damagnez 1996, Sherlock 1994, Navarro-Garcia 1995]
- cell division cycle 2-related protein kinase 7; Homo sapiens [Nagase 1998]
- cell division protein kinase 10; Homo sapiens [Crawford 1999, Grana 1994b, Brambilla 1994]

References:
[MacKintosh 1994] MacKintosh, C.; MacKintosh, R.W. Inhibitors of protein kinases and phosphatases (1994), Trends Biochem. Sci., 19, 444-448.
[Hunter 1995] Hunter, T. Protein kinases and phosphatases: the yin and yang of protein phosphorylation and signaling (1995), Cell, 80, 225-236.
[Wood 2002] Wood, V.; Gwilliam, R.; Rajandream, M.A.; Lyne, M.; Lyne, R.; et al. The genome sequence of Schizosaccharomyces pombe (2002), Nature, 415, 871-880.
[Biggs 1992] Biggs, W.H.; Zipursky, S.L. Primary structure, expression, and signal-dependent tyrosine phosphorylation of a Drosophila homolog of extracellular signal-regulated kinase (1992), Proc. Natl. Acad. Sci. USA, 89, 6295-6299.
[Baur 1995] Baur, S.; Becker, J.; Li, Z.; Niegemann, E.; Wehner, E.; Wolter, R.; Brendel, M. Sequence analysis of a 5.6 kb fragment of chromosome II from Saccharomyces cerevisiae reveals two new open reading frames next to CDC28 (1995), Yeast, 11, 455-458.
[Lorincz 1984] Lorincz, A.T.; Reed, S.I. Primary structure homology between the product of yeast cell division control gene CDC28 and vertebrate oncogenes (1984), Nature, 307, 183-185.
[MacCoss 2002] MacCoss, M.J.; McDonald, W.H.; Saraf, A.; Sadygov, R.; Clark, J.M.; Tasto, J.J.; Gould, K.L.; Wolters, D.; Washburn, M.; Weiss, A.; Clark, J.I.; Yates, J.R. Shotgun identification of protein modifications from protein complexes and lens tissue (2002), Proc. Natl. Acad. Sci. USA, 99, 7900-7905.
[Machida 2000] Machida, M.; Yamazaki, S.; Kunihiro, S.; Tanaka, T.; Kushida, N.; Jinnno, K.; Haikawa, Y.; Yamazaki, J.; Yamamoto, S.; Sekine, M.; Oguchi, A.; Nagai, Y.; Sakai, M.; Aoki, K.; Ogura, K.; Kudoh, Y.; Kikuchi, H.; Zhang, M.Q.; Yanagida, M. A 38 kb segment containing the cdc2 gene from the left arm of fission yeast chromosome II: sequence analysis and characterization of the genomic DNA and cDNAs encoded on the segment (2000), Yeast, 16, 71-80.
[MacNeill 1993] MacNeill, S.A.; Nurse, P. Mutational analysis of the fission yeast p34cdc2 protein kinase gene (1993), Mol. Gen. Genet., 236, 415-426.
[Gould 1989] Gould, K.L.; Nurse, P. Tyrosine phosphorylation of the fission yeast cdc2+ protein kinase regulates entry into mitosis (1989), Nature, 342, 39-45.
[Brizuela 1987] Brizuela, L.; Draetta, G.; Beach, D. p13suc1 acts in the fission yeast cell division cycle as a component of the p34cdc2 protein kinase (1987), EMBO J., 6, 3507-3514.
[Hindley 1984] Hindley, J.; Phear, G.A. Sequence of the cell division gene CDC2 from Schizosaccharomyces pombe; patterns of splicing and homology to protein kinases (1984), Gene, 31, 129-134.
[Ohta 1998] Ohta, T.; Okamoto, K.; Isohashi, F.; Shibata, K.; Fukuda, M.; Yamaguchi, S.; Xiong, Y. T-loop deletion of CDC2 from breast cancer tissues eliminates binding to cyclin B1 and cyclin-dependent kinase inhibitor p21 (1998), Cancer Res., 58, 1095-1098.
[Draetta 1988] Draetta, G.; Beach, D. Activation of cdc2 protein kinase during mitosis in human cells: cell cycle-dependent phosphorylation and subunit rearrangement (1988), Cell, 54, 17-26.
[Lee 1987] Lee, M.G.; Nurse, P. Complementation used to clone a human homologue of the fission yeast cell cycle control gene cdc2 (1987), Nature, 327, 31-35.
[Th'ng 1990] Th'ng, J.P.; Wright, P.S.; Hamaguchi, J.; Lee, M.G.; Norbury, C.J.; Nurse, P.; Bradbury, E.M. The FT210 cell line is a mouse G2 phase mutant with a temperature-sensitive CDC2 gene product (1990), Cell, 63, 313-324.
[Spurr 1990] Spurr, N.K.; Gough, A.C.; Lee, M.G. Cloning of the mouse homologue of the yeast cell cycle control gene cdc2 (1990), DNA Seq., 1, 49-54.
[Cisek 1989] Cisek, L.J.; Corden, J.L. Phosphorylation of RNA polymerase by the murine homologue of the cell-cycle control protein cdc2 (1989), Nature, 339, 679-684.
[Krek 1991] Krek, W.; Nigg, E.A. Differential phosphorylation of vertebrate p34cdc2 kinase at the G1/S and G2/M transitions of the cell cycle: identification of major phosphorylation sites (1991), EMBO J., 10, 305-316.
[Krek 1989] Krek, W.; Nigg, E.A. Structure and developmental expression of the chicken CDC2 kinase (1989), EMBO J., 8, 3071-3078.
[Colasanti 1991] Colasanti, J.; Tyers, M.; Sundaresan, V. Isolation and characterization of cDNA clones encoding a functional p34cdc2 homologue from Zea mays (1991), Proc. Natl. Acad. Sci. USA, 88, 3377-3381.
[Lehner 1990] Lehner, C.F.; O'Farrell, P.H. Drosophila cdc2 homologul: a functional homolog is coexpressed with a cognate variant (1990), EMBO J., 9, 3573-3581.
[Fesquet 1993] Fesquet, D.; Labbe, J.C.; Derancourt, J.; Capony, J.P.; Galas, S.; Girard, F.; Lorca, T.; Shuttleworth, J.; Doree, M.; Cavadore, J.C. The MO15 gene encodes the catalytic subunit of a protein kinase that activates cdc2 and other cyclin-dependent kinases (CDKs) through phosphorylation of Thr161 and its homologues (1993), EMBO J., 12, 3111-3121.
[Pickham 1992] Pickham, K.M.; Meyer, A.N.; Li, J.; Donoghue, D.J. Requirement of mosXe protein kinase for meiotic maturation of Xenopus oocytes induced by a cdc2 mutant lacking regulatory phosphorylation sites (1992), Mol. Cell. Biol., 12, 3192-3203.
[Inze 1992] Inze, D.; Ferreira, P.; Hemerly, A.; Van Montagu, M. Control of cell division in plants (1992), Biochem. Soc. Trans., 20, 80-84.
[Imajuku 1992] Imajuku, Y.; Hirayama, T.; Endoh, H.; Oka, A. Exon-intron organization of the Arabidopsis thaliana protein kinase genes CDC2a and CDC2b (1992), FEBS Lett., 304, 73-77.
[Hirayama 1991] Hirayama, T.; Imajuku, Y.; Anai, T.; Matsui, M.; Oka, A. Identification of two cell-cycle-controlling cdc2 gene homologs in Arabidopsis thaliana (1991), Gene, 105, 159-165.
[Ferreira 1991] Ferreira, P.C.; Hemerly, A.S.; Villarroel, R.; Van Montagu, M.; Inze, D. The Arabidopsis functional homolog of the p34cdc2 protein kinase (1991), Plant Cell, 3, 531-540.
[Michaelis 1992] Michaelis, C.; Weeks, G. Isolation and characterization of a cdc 2 cDNA from Dictyostelium discoideum (1992), Biochim. Biophys. Acta, 1132, 35-42.
[Boxem 1999] Boxem, M.; Srinivasan, D.G.; van den Heuvel, S. The Caenorhabditis elegans gene ncc-1 encodes a cdc2-related kinase required for M phase in meiotic and mitotic cell divisions, but not for S phase (1999), Development, 126, 2227-2239.
[Mottram 1995] Mottram, J.C.; Smith, G. A family of trypanosome cdc2-related protein kinases (1995), Gene, 162, 147-152.
[Riabowol 1989] Riabowol, K.; Draetta, G.; Brizuela, L.; Vandre, D.; Beach, D. The cdc2 kinase is a nuclear protein that is essential for mitosis in mammalian cells (1989), Cell, 57, 393-401.
[Damagnez 1996] Damagnez, V.; Cottarel, G. Candida albicans CDK1 and CYB1: cDNA homologues of the cdc2/CDC28 and cdc13/CLB1/CLB2 cell cycle control genes (1996), Gene, 172, 137-141.
[Sherlock 1994] Sherlock, G.; Bahman, A.M.; Mahal, A.; Shieh, J.C.; Ferreira, M.; Rosamond, J. Molecular cloning and analysis of CDC28 and cyclin homologues from the human fungal pathogen Candida albicans (1994), Mol. Gen. Genet., 245, 716-723.
[Navarro-Garcia 1995] Navarro-Garcia, F.; Sanchez, M.; Pla, J.; Nombela, C. Functional characterization of the MKC1 gene of Candida albicans, which encodes a mitogen-activated protein kinase homolog related to cell integrity (1995), Mol. Cell. Biol., 15, 2197-2206.
[Hellmich 1994] Hellmich, M.R.; Kennison, J.A.; Hampton, L.L.; Battey, J.F. Cloning and characterization of the Drosophila melanogaster CDK5 homolog (1994), FEBS Lett., 356, 317-321.
[Yang 1994] Yang, L.; Farin, C.E. Identification of cDNAs encoding bovine cyclin B and Cdk1/Cdc2 (1994), Gene, 141, 283-286.
[Ohshima 1995] Ohshima, T.; Nagle, J.W.; Pant, H.C.; Joshi, J.B.; Kozak, C.A.; Brady, R.O.; Kulkarni, A.B. Molecular cloning and chromosomal mapping of the mouse cyclin-dependent kinase 5 gene (1995), Genomics, 28, 585-588.
[Tirode 1999] Tirode, F.; Busso, D.; Coin, F.; Egly, J.M. Reconstitution of the transcription factor TFIIH: assignment of functions for the three enzymatic subunits, XPB, XPD, and cdk7 (1999), Mol. Cell, 3, 87-95.
[Liu 2000] Liu, H.; Rice, A.P. Genomic organization and characterization of promoter function of the human CDK9 gene (2000), Gene, 252, 51-59.
[Gervasi 1995] Gervasi, C.; Szaro, B.G. The Xenopus laevis homologue to the neuronal cyclin-dependent kinase (cdk5) is expressed in embryos by gastrulation (1995), Brain Res. Mol. Brain Res., 33, 192-200.
[Di Lallo 1994] Di Lallo, G.; Gargano, S.; Maresca, B. The Histoplasma capsulatum cdc2 gene is transcriptionally regulated during the morphologic transition (1994), Gene, 140, 51-57.
[Osmani 1994] Osmani, A.H.; van Peij, N.; Mischke, M.; O'Connell, M.J.; Osmani, S.A. A single p34cdc2 protein kinase (encoded by nimXcdc2) is required at G1 and G2 in Aspergillus nidulans (1994), J. Cell Sci., 107, 1519-1528.
[Brown 1992] Brown, L.; Hines, J.C.; Ray, D.S. The Crithidia fasciculata CRK gene encodes a novel cdc2-related protein containing large inserts between highly conserved domains (1992), Nucleic Acids Res., 20, 5451-5456.
[Hirt 1993] Hirt, H.; Pay, A.; Bogre, L.; Meskiene, I.; Heberle-Bors, E. cdc2MsB, a cognate cdc2 gene from alfalfa, complements the G1/S but not the G2/M transition of budding yeast cdc28 mutants (1993), Plant J., 4, 61-69.
[Ross-Macdonald 1994] Ross-Macdonald, P.B.; Graeser, R.; Kappes, B.; Franklin, R.; Williamson, D.H. Isolation and expression of a gene specifying a cdc2-like protein kinase from the human malaria parasite Plasmodium falciparum (1994), Eur. J. Biochem., 220, 693-701.
[Crawford 1999] Crawford, J.; Ianzano, L.; Savino, M.; Whitmore, S.; Cleton-Jansen, A.M.; Settasatian, C.; d'apolito, M.; Seshadri, R.; Pronk, J.C.; Auerbach, A.D.; Verlander, P.C.; Mathew, C.G.; Tipping, A.J.; Doggett, N.A.; Zelante, L.; Callen, D.F.; Savoia, A. The PISSLRE gene: structure, exon skipping, and exclusion as tumor suppressor in breast cancer (1999), Genomics, 56, 90-97.
[Grana 1994b] Grana, X.; Claudio, P.P.; De Luca, A.; Sang, N.; Giordano, A. PISSLRE, a human novel CDC2-related protein kinase (1994), Oncogene, 9, 2097-2103.
[Brambilla 1994] Brambilla, R.; Draetta, G. Molecular cloning of PISSLRE, a novel putative member of the cdk family of protein serine/threonine kinases (1994), Oncogene, 9, 3037-3041.
[Fobert 1996] Fobert, P.R.; Gaudin, V.; Lunness, P.; Coen, E.S.; Doonan, J.H. Distinct classes of cdc2-related genes are differentially expressed during the cell division cycle in plants (1996), Plant Cell, 8, 1465-1476.
[Nagase 1998] Nagase, T.; Ishikawa, K.; Suyama, M.; Kikuno, R.; Hirosawa, M.; Miyajima, N.; Tanaka, A.; Kotani, H.; Nomura, N.; Ohara, O. Prediction of the coding sequences of unidentified human genes. XII. The complete sequences of 100 new cDNA clones from brain which code for large proteins in vitro (1998), DNA Res., 5, 355-364.
[Bandyopadhyay 2000] Bandyopadhyay, J.; Bandyopadhyay, A.; Choi, H.S.; Kwon, H.B.; Kang, H.M. Cloning and characterization of cDNA encoding cdc2 kinase, a component of maturation-promoting factor, in Rana dybowskii (2000), Gen. Comp. Endocrinol., 117, 313-322.
[Salanoubat 2000] Salanoubat, M.; Lemcke, K.; Rieger, M.; Ansorge, W.; Unseld, M.; et al. Sequence and analysis of chromosome 3 of the plant Arabidopsis thaliana (2000), Nature, 408, 820-822.
[Takahashi 2003] Takahashi, S.; Saito, T.; Hisanaga, S.; Pant, H.C.; Kulkarni, A.B. Tau phosphorylation by cyclin-dependent kinase 5/p39 during brain development reduces its affinity for microtubules (2003), J. Biol. Chem., 278, 10506-10515.
[Darios 2005] Darios, F.; Muriel, M.P.; Khondiker, M.E.; Brice, A.; Ruberg, M. Neurotoxic calcium transfer from endoplasmic reticulum to mitochondria is regulated by cyclin-dependent kinase 5-dependent phosphorylation of tau (2005), J. Neurosci., 25, 4159-4168.
[Shelton 2004] Shelton, S.B.; Krishnamurthy, P.; Johnson, G.V. Effects of cyclin-dependent kinase-5 activity on apoptosis and tau phosphorylation in immortalized mouse brain cortical cells (2004), J. Neurosci. Res., 76, 110-120.
[Kesavapany 2004] Kesavapany, S.; Li, B.S.; Amin, N.; Zheng, Y.L.; Grant, P.; Pant, H.C. Neuronal cyclin-dependent kinase 5: role in nervous system function and its specific inhibition by the Cdk5 inhibitory peptide (2004), Biochim. Biophys. Acta, 1697, 143-153.
[Li 2003b] Li, B.S.; Ma, W.; Jaffe, H.; Zheng, Y.; Takahashi, S.; Zhang, L.; Kulkarni, A.B.; Pant, H.C. Cyclin-dependent kinase-5 is involved in neuregulin-dependent activation of phosphatidylinositol 3-kinase and Akt activity mediating neuronal survival (2003), J. Biol. Chem., 278, 35702-35709.
[Habran 2005] Habran, L.; Bontems, S.; Di Valentin, E.; Sadzot-Delvaux, C.; Piette, J. Varicella-Zoster Virus IE63 Protein Phosphorylation by Roscovitine-sensitive Cyclin-dependent Kinases Modulates Its Cellular Localization and Activity (2005), J. Biol. Chem., 280, 29135-29143.
[Freeman 2003] Freeman, D.; Riou-Khamlichi, C.; Oakenfull, E.A.; Murray, J.A. Isolation, characterization and expression of cyclin and cyclin-dependent kinase genes in Jerusalem artichoke (Helianthus tuberosus L.) (2003), J. Exp. Bot., 54, 303-308.
[Lu 2005] Lu, H.; Chang, D.J.; Baratte, B.; Meijer, L.; Schulze-Gahmen, U. Crystal structure of a human cyclin-dependent kinase 6 complex with a flavonol inhibitor, fisetin (2005), J. Med. Chem., 48, 737-743.
[Van Dross 2005] Van Dross, R.; Yao, S.; Asad, S.; Westlake, G.; Mays, D.J.; Barquero, L.; Duell, S.; Pietenpol, J.A.; Browning, P.J. Constitutively active K-cyclin/cdk6 kinase in Kaposi sarcoma-associated herpesvirus-infected cells (2005), J. Natl. Cancer Inst., 97, 656-666.
[Wei 2005] Wei, F.Y.; Tomizawa, K.; Ohshima, T.; Asada, A.; Saito, T.; Nguyen, C.; Bibb, J.A.; Ishiguro, K.; Kulkarni, A.B.; Pant, H.C.; Mikoshiba, K.; Matsui, H.; Hisanaga, S. Control of cyclin-dependent kinase 5 (Cdk5) activity by glutamatergic regulation of p35 stability (2005), J. Neurochem., 93, 502-512.
[Zhu 2005] Zhu, Y.S.; Saito, T.; Asada, A.; Maekawa, S.; Hisanaga, S. Activation of latent cyclin-dependent kinase 5 (Cdk5)-p35 complexes by membrane dissociation (2005), J. Neurochem., 94, 1535-1545.
[Rideout 2003] Rideout, H.J.; Wang, Q.; Park, D.S.; Stefanis, L. Cyclin-dependent kinase activity is required for apoptotic death but not inclusion formation in cortical neurons after proteasomal inhibition (2003), J. Neurosci., 23, 1237-1245.
[Zhen 2004] Zhen, X.; Goswami, S.; Abdali, S.A.; Gil, M.; Bakshi, K.; Friedman, E. Regulation of cyclin-dependent kinase 5 and calcium/calmodulin-dependent protein kinase II by phosphatidylinositol-linked dopamine receptor in rat brain (2004), Mol. Pharmacol., 66, 1500-1507.
[Hahn 2005] Hahn, C.M.; Kleinholz, H.; Koester, M.P.; Grieser, S.; Thelen, K.; Pollerberg, G.E. Role of cyclin-dependent kinase 5 and its activator P35 in local axon and growth cone stabilization (2005), Neuroscience, 134, 449-465.
[Hisanaga 2003] Hisanaga, S.; Saito, T. The regulation of cyclin-dependent kinase 5 activity through the metabolism of p35 or p39 Cdk5 activator (2003), Neurosignals, 12, 221-229.
[Gompel 2004] Gompel, M.; Soulie, C.; Ceballos-Picot, I.; Meijer, L. Expression and activity of cyclin-dependent kinases and glycogen synthase kinase-3 during NT2 neuronal differentiation (2004), Neurosignals, 13, 134-143.
[Boudolf 2004] Boudolf, V.; Vlieghe, K.; Beemster, G.T.; Magyar, Z.; Torres Acosta, J.A.; Maes, S.; Van Der Schueren, E.; Inze, D.; De Veylder, L. The plant-specific cyclin-dependent kinase CDKB1;1 and transcription factor E2Fa-DPa control the balance of mitotically dividing and endoreduplicating cells in Arabidopsis (2004), Plant Cell, 16, 2683-2692.
[Vanstraelen 2004] Vanstraelen, M.; Torres Acosta, J.A.; De Veylder, L.; Inze, D.; Geelen, D. A plant-specific subclass of C-terminal kinesins contains a conserved a-type cyclin-dependent kinase site implicated in folding and dimerization (2004), Plant Physiol., 135, 1417-1429.
[Corellou 2005] Corellou, F.; Camasses, A.; Ligat, L.; Peaucellier, G.; Bouget, F.Y. Atypical regulation of a green lineage-specific B-type cyclin-dependent kinase (2005), Plant Physiol., 138, 1627-1636.
[Fu 2004] Fu, A.K.; Fu, W.Y.; Ng, A.K.; Chien, W.W.; Ng, Y.P.; Wang, J.H.; Ip, N.Y. Cyclin-dependent kinase 5 phosphorylates signal transducer and activator of transcription 3 and regulates its transcriptional activity (2004), Proc. Natl. Acad. Sci. USA, 101, 6728-6733.
[Lim 2005] Lim, J.T.; Mansukhani, M.; Weinstein, I.B. Cyclin-dependent kinase 6 associates with the androgen receptor and enhances its transcriptional activity in prostate cancer cells (2005), Proc. Natl. Acad. Sci. USA, 102, 5156-5161.
[Li 2006] Li, T.; Hawkes, C.; Qureshi, H.Y.; Kar, S.; Paudel, H.K. Cyclin-dependent protein kinase 5 primes microtubule-associated protein tau site-specifically for glycogen synthase kinase 3beta (2006), Biochemistry, 45, 3134-3145.
[Yang 2006] Yang, H.S.; Hinds, P.W. Phosphorylation of ezrin by cyclin-dependent kinase 5 induces the release of Rho GDP dissociation inhibitor to inhibit Rac1 activity in senescent cells (2006), Cancer Res., 66, 2708-2715.
[Strock 2006] Strock, C.J.; Park, J.I.; Nakakura, E.K.; Bova, G.S.; Isaacs, J.T.; Ball, D.W.; Nelkin, B.D. Cyclin-dependent kinase 5 activity controls cell motility and metastatic potential of prostate cancer cells (2006), Cancer Res., 66, 7509-7515.
[Sengupta 2006] Sengupta, A.; Novak, M.; Grundke-Iqbal, I.; Iqbal, K. Regulation of phosphorylation of tau by cyclin-dependent kinase 5 and glycogen synthase kinase-3 at substrate level (2006), FEBS Lett., 580, 5925-5933.
[Enders 2006] Enders, G.H.; Maude, S.L. Traffic safety for the cell: influence of cyclin-dependent kinase activity on genomic stability (2006), Gene, 371, 1-6.
[Avraham 2007] Avraham, E.; Rott, R.; Liani, E.; Szargel, R.; Engelender, S. Phosphorylation of Parkin by the cyclin-dependent kinase 5 at the linker region modulates its ubiquitin-ligase activity and aggregation (2007), J. Biol. Chem., 282, 12842-12850.
[Yamasaki 2007] Yamasaki, F.; Zhang, D.; Bartholomeusz, C.; Sudo, T.; Hortobagyi, G.N.; Kurisu, K.; Ueno, N.T. Sensitivity of breast cancer cells to erlotinib depends on cyclin-dependent kinase 2 activity (2007), Mol. Cancer Ther., 6, 2168-2177.
[Larochelle 2007] Larochelle, S.; Merrick, K.A.; Terret, M.E.; Wohlbold, L.; Barboza, N.M.; Zhang, C.; Shokat, K.M.; Jallepalli, P.V.; Fisher, R.P. Requirements for Cdk7 in the assembly of Cdk1/cyclin B and activation of Cdk2 revealed by chemical genetics in human cells (2007), Mol. Cell, 25, 839-850.
[Kino 2007] Kino, T.; Ichijo, T.; Amin, N.D.; Kesavapany, S.; Wang, Y.; Kim, N.; Rao, S.; Player, A.; Zheng, Y.L.; Garabedian, M.J.; Kawasaki, E.; Pant, H.C.; Chrousos, G.P. Cyclin-dependent kinase 5 differentially regulates the transcriptional activity of the glucocorticoid receptor through phosphorylation: clinical implications for the nervous system response to glucocorticoids and stress (2007), Mol. Endocrinol., 21, 1552-1568.
[Kanungo 2007] Kanungo, J.; Li, B.S.; Goswami, M.; Zheng, Y.L.; Ramchandran, R.; Pant, H.C. Cloning and characterization of zebrafish (Danio rerio) cyclin-dependent kinase 5 (2007), Neurosci. Lett., 412, 233-238.
[Harashima 2007] Harashima, H.; Shinmyo, A.; Sekine, M. Phosphorylation of threonine 161 in plant cyclin-dependent kinase A is required for cell division by activation of its associated kinase (2007), Plant J., 52, 435-448.
[Pareek 2006] Pareek, T.K.; Keller, J.; Kesavapany, S.; Pant, H.C.; Iadarola, M.J.; Brady, R.O.; Kulkarni, A.B. Cyclin-dependent kinase 5 activity regulates pain signaling (2006), Proc. Natl. Acad. Sci. USA, 103, 791-796.
[Liu 2008] Liu, M.; Choi, S.; Cuny, G.D.; Ding, K.; Dobson, B.C.; Glicksman, M.A.; Auerbach, K.; Stein, R.L. Kinetic studies of Cdk5/p25 kinase: phosphorylation of tau and complex inhibition by two prototype inhibitors (2008), Biochemistry, 47, 8367-8377.
[Cheung 2007] Cheung, Z.H.; Ip, N.Y. The roles of cyclin-dependent kinase 5 in dendrite and synapse development (2007), Biotechnol. J., 2, 949-957.
[Chen 2008a] Chen, X.; Huang, T.; Zhang, J.; Song, J.; Chen, L.; Zhu, Y. Involvement of calpain and p25 of CDK5 pathway in ginsenoside Rb1s attenuation of beta-amyloid peptide25-35-induced tau hyperphosphorylation in cortical neurons (2008), Brain Res., 1200, 99-106.
[Meuer 2007] Meuer, K.; Suppanz, I.E.; Lingor, P.; Planchamp, V.; Goericke, B.; Fichtner, L.; Braus, G.H.; Dietz, G.P.; Jakobs, S.; Baehr, M.; Weishaupt, J.H. Cyclin-dependent kinase 5 is an upstream regulator of mitochondrial fission during neuronal apoptosis (2007), Cell Death Differ., 14, 651-661.
[Sen 2008] Sen, A.; Thom, M.; Nikolic, M.; Sisodiya, S.M. The potential role of cyclin-dependent kinase 5 in focal cortical dysplasia (2008), Dev. Neurosci., 30, 96-104.
[Taniguchi 2007] Taniguchi, M.; Taoka, M.; Itakura, M.; Asada, A.; Saito, T.; Kinoshita, M.; Takahashi, M.; Isobe, T.; Hisanaga, S. Phosphorylation of adult type Sept5 (CDCrel-1) by cyclin-dependent kinase 5 inhibits interaction with syntaxin-1 (2007), J. Biol. Chem., 282, 7869-7876.
[Saito 2007] Saito, T.; Konno, T.; Hosokawa, T.; Asada, A.; Ishiguro, K.; Hisanaga, S. p25/cyclin-dependent kinase 5 promotes the progression of cell death in nucleus of endoplasmic reticulum-stressed neurons (2007), J. Neurochem., 102, 133-140.
[Anne 2007] Anne, S.L.; Saudou, F.; Humbert, S. Phosphorylation of huntingtin by cyclin-dependent kinase 5 is induced by DNA damage and regulates wild-type and mutant huntingtin toxicity in neurons (2007), J. Neurosci., 27, 7318-7328.
[Paoletti 2008] Paoletti, P.; Vila, I.; Rife, M.; Lizcano, J.M.; Alberch, J.; Gines, S. Dopaminergic and glutamatergic signaling crosstalk in Huntingtons disease neurodegeneration: the role of p25/cyclin-dependent kinase 5 (2008), J. Neurosci., 28, 10090-10101.
[Amin 2008] Amin, N.D.; Zheng, Y.L.; Kesavapany, S.; Kanungo, J.; Guszczynski, T.; Sihag, R.K.; Rudrabhatla, P.; Albers, W.; Grant, P.; Pant, H.C. Cyclin-dependent kinase 5 phosphorylation of human septin SEPT5 (hCDCrel-1) modulates exocytosis (2008), J. Neurosci., 28, 3631-3643.
[Cheung 2008] Cheung, Z.H.; Gong, K.; Ip, N.Y. Cyclin-dependent kinase 5 supports neuronal survival through phosphorylation of Bcl-2 (2008), J. Neurosci., 28, 4872-4877.
[Hsiao 2008] Hsiao, Y.H.; Chen, P.S.; Yeh, S.H.; Lin, C.H.; Gean, P.W. N-acetylcysteine prevents beta-amyloid toxicity by a stimulatory effect on p35/cyclin-dependent kinase 5 activity in cultured cortical neurons (2008), J. Neurosci. Res., 86, 2685-2695.
[Sabo 2008] Sabo, A.; Lusic, M.; Cereseto, A.; Giacca, M. Acetylation of conserved lysines in the catalytic core of cyclin-dependent kinase 9 inhibits kinase activity and regulates transcription (2008), Mol. Cell. Biol., 28, 2201-2212.
[Lewis 2008] Lewis, A.E.; Rusten, M.; Hoivik, E.A.; Vikse, E.L.; Hansson, M.L.; Wallberg, A.E.; Bakke, M. Phosphorylation of steroidogenic factor 1 is mediated by cyclin-dependent kinase 7 (2008), Mol. Endocrinol., 22, 91-104.
[Cui 2007] Cui, X.; Fan, B.; Scholz, J.; Chen, Z. Roles of Arabidopsis cyclin-dependent kinase C complexes in cauliflower mosaic virus infection, plant growth, and development (2007), Plant Cell, 19, 1388-1402.
[Kitsios 2008] Kitsios, G.; Alexiou, K.G.; Bush, M.; Shaw, P.; Doonan, J.H. A cyclin-dependent protein kinase, CDKC2, colocalizes with and modulates the distribution of spliceosomal components in Arabidopsis (2008), Plant J., 54, 220-235.
[BRENDA reference 695204] BRENDA reference 695204 
[Wang 2008a] Wang, S.; Fischer, P.M. Cyclin-dependent kinase 9: a key transcriptional regulator and potential drug target in oncology, virology and cardiology (2008), Trends Pharmacol. Sci., 29, 302-313.
[Kanungo 2009] Kanungo, J.; Zheng, Y.L.; Amin, N.D.; Kaur, S.; Ramchandran, R.; Pant, H.C. Specific inhibition of cyclin-dependent kinase 5 activity induces motor neuron development in vivo (2009), Biochem. Biophys. Res. Commun., 386, 263-267.
[Lin 2009] Lin, H.; Hu, G.X.; Dong, L.; Dong, Q.; Mukai, M.; Chen, B.B.; Holsberger, D.R.; Sottas, C.M.; Cooke, P.S.; Lian, Q.Q.; Li, X.K.; Ge, R.S. Increased proliferation but decreased steroidogenic capacity in Leydig cells from mice lacking cyclin-dependent kinase inhibitor 1B (2009), Biol. Reprod., 80, 1232-1238.
[Chen 2009] Chen, R.; Wierda, W.G.; Chubb, S.; Hawtin, R.E.; Fox, J.A.; Keating, M.J.; Gandhi, V.; Plunkett, W. Mechanism of action of SNS-032, a novel cyclin-dependent kinase inhibitor, in chronic lymphocytic leukemia (2009), Blood, 113, 4637-4645.
[Leitch 2009] Leitch, A.E.; Haslett, C.; Rossi, A.G. Cyclin-dependent kinase inhibitor drugs as potential novel anti-inflammatory and pro-resolution agents (2009), Br. J. Pharmacol., 158, 1004-1016.
[Ali 2009] Ali, S.; Heathcote, D.A.; Kroll, S.H.; Jogalekar, A.S.; Scheiper, B.; Patel, H.; Brackow, J.; Siwicka, A.; Fuchter, M.J.; Periyasamy, M.; Tolhurst, R.S.; Kanneganti, S.K.; Snyder, J.P.; Liotta, D.C.; Aboagye, E.O.; Barrett, A.G.; Coombes, R.C. The development of a selective cyclin-dependent kinase inhibitor that shows antitumor activity (2009), Cancer Res., 69, 6208-6215.
[Uchiyama 2010] Uchiyama, H.; Sowa, Y.; Wakada, M.; Yogosawa, M.; Nakanishi, R.; Horinaka, M.; Shimazaki, C.; Taniwaki, M.; Sakai, T. Cyclin-dependent kinase inhibitor SU9516 enhances sensitivity to methotrexate in human T-cell leukemia Jurkat cells (2010), Cancer Sci., 101, 728-734.
[Bonvini 2009] Bonvini, P.; Zorzi, E.; Mussolin, L.; Monaco, G.; Pigazzi, M.; Basso, G.; Rosolen, A. The effect of the cyclin-dependent kinase inhibitor flavopiridol on anaplastic large cell lymphoma cells and relationship with NPM-ALK kinase expression and activity (2009), Haematologica, 94, 944-955.
[Mohapatra 2009] Mohapatra, S.; Chu, B.; Zhao, X.; Djeu, J.; Cheng, J.Q.; Pledger, W.J. Apoptosis of metastatic prostate cancer cells by a combination of cyclin-dependent kinase and AKT inhibitors (2009), Int. J. Biochem. Cell Biol., 41, 595-602.
[Wang 2008b] Wang, H.; Zhou, Y.; Bird, D.A.; Fowke, L.C. Functions, regulation and cellular localization of plant cyclin-dependent kinase inhibitors (2008), J. Microsc., 231, 234-246.
[Tan 2010] Tan, V.B.; Zhang, B.; Lim, K.M.; Tay, T.E. Explaining the inhibition of cyclin-dependent kinase 5 by peptides derived from p25 with molecular dynamics simulations and MM-PBSA (2010), J. Mol. Model., 16, 1-8.
[Malmstroem 2012] Malmstroem, J.; Viklund, J.; Slivo, C.; Costa, A.; Maudet, M.; Sandelin, C.; Hiller, G.; Olsson, L.L.; Aagaard, A.; Geschwindner, S.; Xue, Y.; Vasaenge, M. Synthesis and structure-activity relationship of 4-(1,3-benzothiazol-2-yl)-thiophene-2-sulfonamides as cyclin-dependent kinase 5 (cdk5)/p25 inhibitors (2012), Bioorg. Med. Chem. Lett., 22, 5919-5923.
[Leitch 2012] Leitch, A.E.; Lucas, C.D.; Marwick, J.A.; Duffin, R.; Haslett, C.; Rossi, A.G. Cyclin-dependent kinases 7 and 9 specifically regulate neutrophil transcription and their inhibition drives apoptosis to promote resolution of inflammation (2012), Cell Death Differ., 19, 1950-1961.
[Ngompaza-Diarra 2012] Ngompaza-Diarra, J.; Bettayeb, K.; Gresh, N.; Meijer, L.; Oumata, N. Synthesis and biological evaluation of selective and potent cyclin-dependent kinase inhibitors (2012), Eur. J. Med. Chem., 56, 210-216.
[Cuomo 2011] Cuomo, M.E.; Platt, G.M.; Pearl, L.H.; Mittnacht, S. Cyclin-cyclin-dependent kinase regulatory response is linked to substrate recognition (2011), J. Biol. Chem., 286, 9713-9725.
[Hisanaga 2010] Hisanaga, S.; Endo, R. Regulation and role of cyclin-dependent kinase activity in neuronal survival and death (2010), J. Neurochem., 115, 1309-1321.
[Rovnak 2012] Rovnak, J.; Brewster, C.D.; Quackenbush, S.L. Retroviral cyclin enhances cyclin-dependent kinase-8 activity (2012), J. Virol., 86, 5742-5751.
[Ishikawa 2011] Ishikawa, M.; Murata, T.; Sato, Y.; Nishiyama, T.; Hiwatashi, Y.; Imai, A.; Kimura, M.; Sugimoto, N.; Akita, A.; Oguri, Y.; Friedman, W.E.; Hasebe, M.; Kubo, M. Physcomitrella cyclin-dependent kinase A links cell cycle reactivation to other cellular changes during reprogramming of leaf cells (2011), Plant Cell, 23, 2924-2938.
[Gaamouche 2010] Gaamouche, T.; Manes, C.L.; Kwiatkowska, D.; Berckmans, B.; Koumproglou, R.; Maes, S.; Beeckman, T.; Vernoux, T.; Doonan, J.H.; Traas, J.; Inze, D.; De Veylder, L. Cyclin-dependent kinase activity maintains the shoot apical meristem cells in an undifferentiated state (2010), Plant J., 64, 26-37.
[Wang 2012] Wang, H.; Xu, Y.; Fang, Z.; Chen, S.; Balk, S.P.; Yuan, X. Doxycycline regulated induction of AKT in murine prostate drives proliferation independently of p27 cyclin dependent kinase inhibitor downregulation (2012), PLoS ONE, 7, e41330.
[Chen 2013] Chen, N.; Yang, H.; Niu, J.; Liu, S. Determination of kinetic parameters and structure-activity relationships of ginsenosides as inhibitors of cyclin-dependent kinase 5/p25 using ultra-pressure liquid chromatography with triple quadrupole tandem mass spectrometry (2013), Rapid Commun. Mass Spectrom., 27, 985-992.
[Huysman 2015] Huysman, M.J.; Tanaka, A.; Bowler, C.; Vyverman, W.; De Veylder, L. Functional characterization of the diatom cyclin-dependent kinase A2 as a mitotic regulator reveals plant-like properties in a non-green lineage (2015), BMC Plant Biol., 15, 86.
[Harashima 2016] Harashima, H.; Dissmeyer, N.; Hammann, P.; Nomura, Y.; Kramer, K.; Nakagami, H.; Schnittger, A. Modulation of plant growth in vivo and identification of kinase substrates using an analog-sensitive variant of cyclin-dependent kinase A;1 (2016), BMC Plant Biol., 16, 209.
[Albert 2014] Albert, T.K.; Rigault, C.; Eickhoff, J.; Baumgart, K.; Antrecht, C.; Klebl, B.; Mittler, G.; Meisterernst, M. Characterization of molecular and cellular functions of the cyclin-dependent kinase CDK9 using a novel specific inhibitor (2014), Br. J. Pharmacol., 171, 55-68.
[Vymetalova 2016] Vymetalova, L.; Havlicek, L.; Sturc, A.; Skraskova, Z.; Jorda, R.; Pospisil, T.; Strnad, M.; Krystof, V. 5-Substituted 3-isopropyl-7-[4-(2-pyridyl)benzyl]amino-1(2)H-pyrazolo[4,3-d]pyrimidines with anti-proliferative activity as potent and selective inhibitors of cyclin-dependent kinases (2016), Eur. J. Med. Chem., 110, 291-301.
[Oi 2017] Oi, A.; Katayama, S.; Hatano, N.; Sugiyama, Y.; Kameshita, I.; Sueyoshi, N. Subcellular distribution of cyclin-dependent kinase-like 5 (CDKL5) is regulated through phosphorylation by dual specificity tyrosine-phosphorylation-regulated kinase 1A (DYRK1A) (2017), Biochem. Biophys. Res. Commun., 482, 239-245 .
[Li 2016] Li, Y.; Jiang, F.; Shi, X.; Liu, X.; Yang, H.; Zhang, Z. Identification and characterization of the cyclin-dependent kinases gene family in silkworm, Bombyx mori (2016), DNA Cell Biol., 35, 13-23 .
[Naseh 2016] Naseh, G.; Mohammadifard, M.; Mohammadifard, M. Upregulation of cyclin-dependent kinase 7 and matrix metalloproteinase-14 expression contribute to metastatic properties of gastric cancer (2016), IUBMB Life, 2020, 799-805 .
[Mbonye 2018] Mbonye, U.; Wang, B.; Gokulrangan, G.; Shi, W.; Yang, S.; Karn, J. Cyclin-dependent kinase 7 (CDK7)-mediated phosphorylation of the CDK9 activation loop promotes P-TEFb assembly with Tat and proviral HIV reactivation (2018), J. Biol. Chem., 293, 10009-10025 .